Text mining of the figure suggests these Homo sapiens genes: SIX4, MUS81, FAN1

Caption: Models for context-dependent ICL repair during replication. Following replication fork stalling in the vicinity of the ICL, FANCD2–FANCI becomes activated and in turn orchestrates the repair of ICLs. The repair is initiated by XPF–ERCC1-dependent incisions, either 5′ to the lesion alone or by flanking incisions. Slx4 may help to target XPF–ERCC1 to the site of the ICLs at such structures. Following ICL incision, hSNM1A is able to digest the cross-linked oligonucleotide, leaving a single nucleotide tethered to the complementary strand. The initial incisions could be on either the leading or lagging strand. (A) Should the incision and processing reaction be targeted to the leading strand template, TLS gap filling would produce an intact template for the progression of the nascent leading strand, with a gap remaining in the nascent lagging strand that can be repaired/filled post-replicatively by TLS or HR. (B) Conversely, incision on the lagging strand would allow the leading strand to directly extend past the ICL lesion. Break-induced repair by HR can then take place to re-establish the replication fork. (C) In the situation when two replication forks converge on an ICL, most likely during late S phase, initial incisions could still be produced by XPF–ERCC1, with post-incision processing by hSNM1A. Where XPF–ERCC1 is impaired, the converging fork pathway might predominate due to the failure to initiate repair following the arrival of the first fork, but under such circumstances, we suggest that here Mus81 could be recruited as an alternative means of incising the ICL, generating a two-ended DSB. Following extension of leading strand synthesis past the remaining ICL adduct, HR can restore the replication fork through DSB repair, allowing completion of DNA synthesis.
Paper: Human SNM1A and XPF–ERCC1 collaborate to initiate DNA interstrand cross-link repair. Anderson T. Wang, et al. Genes Dev. 2011 Sep 1;25(17):1859-1870. PMC3175721, F6
Pathway figure: Models for context-dependent ICL repair during replication
